MetaCyc pathway: heme degradation II

1 reaction in ModelSEED biochemistry, ordered through shared intermediates.

1. rxn42901 | unnamed reaction | 3 O2 + Heme + 9 H+ + 6 Reduced-ferredoxins <=> 3 H2O + CO + Biliverdin + Fe+2 + 6 Oxidized-ferredoxins | EC 1.14.15.20

Classes: Heme Degradation; Tetrapyrrole Degradation; Cofactor, Prosthetic Group, Electron Carrier Degradation; Cofactor, Prosthetic Group, Electron Carrier, and Vitamin Biosynthesis; Degradation/Utilization/Assimilation

Contained in: phycoerythrobilin biosynthesis II; phytochromobilin biosynthesis; phycocyanobilin biosynthesis; phycoviolobilin biosynthesis; phycoerythrobilin biosynthesis I; phycourobilin biosynthesis